Pathway figure: Eating For Two: How Metabolism Establishes Interspecies Interactions in the Gut
Paper: Eating For Two: How Metabolism Establishes Interspecies Interactions in the Gut. Michael A. Fischbach, et al. Cell Host Microbe. ;10(4):336-347. PMC3225337, F4
Automatic matches of the figure's words to Homo sapiens gene names (unchecked): OFCC1, WDTC1

Caption: The choice of a lower pathway for the metabolism of pyruvate by Clostridium pasteuranium is shown. Lactate, ethanol, acetate, butyrate, and butanol are the major metabolic end products; next to each one is a ‘scorecard’ showing, from left to right: equivalents of NADH reduced to NAD+; equivalents of ADP converted to ATP by substrate-level phosphorylation; equivalents of acid produced; and equivalents of H2 produced (all figures are in units of per mole pyruvate). Double arrows represent multiple steps in a pathway; see text for details.
